GTF2IP20 (Homo sapiens): relations recorded in Comparative Toxicogenomics Database

GTF2IP20 is affected by S-(1,2-dichlorovinyl)-L-cysteine [PMID 35811015]; aristolochic acid A [PMID 33212167]; cadmium dichloride [PMID 26472689].